# Aspartoacylase (gene ASPA, UniProt P45381, HMDBP00555, locus 17p13.3); also called ACY-2, Aminoacylase-2

Organism: Homo sapiens
Type: enzyme
EC: 3.5.1.15
Location: Nucleus; Cytoplasm
General function: Involved in hydrolase activity, acting on ester bonds
Specific function: Catalyzes the deacetylation of N-acetylaspartic acid (NAA) to produce acetate and L-aspartate. NAA occurs in high concentration in brain and its hydrolysis NAA plays a significant part in the maintenance of intact white matter. In other tissues it act as a scavenger of NAA from body fluids.
Domains: AstE_AspA (PF04952)

## Reactions
N-acyl-L-aspartate + Water = a carboxylate + L-Aspartic acid (experimental data)
reaction R00488 (experimental data)
reaction R00526 (experimental data)

## Pathways
Alanine, aspartate and glutamate metabolism (map00250); Aspartate Metabolism (SMP00067); Canavan Disease (SMP00175); Histidine metabolism (map00340); Hypoacetylaspartia (SMP00192)

## Associated metabolites
L-Aspartic acid (PMID 17254025, 17194761, 17177147, 17219235, 17275978); Acetic acid; N-Acetyl-L-aspartic acid; Formic acid; Water; Tridecanoic acid; Myristic acid; Palmitic acid; Heptadecanoyl CoA; Stearic acid; Arachidonic acid; Arachidic acid; Heptadecanoic acid; Pentadecanoic acid; N-Formyl-L-aspartate

## Gene Ontology
Biological process: positive regulation of oligodendrocyte differentiation; aspartate catabolic process; central nervous system myelination
Cellular component: nucleus; cytoplasm
Function: hydrolase activity; catalytic activity; hydrolase activity, acting on ester bonds
Molecular function: aminoacylase activity; hydrolase activity, acting on ester bonds; aspartoacylase activity; metal ion binding
Process: metabolic process

## References
PMID 15489334, PMID 8252036, PMID 12706335, PMID 18293939, PMID 17194761, PMID 8023850, PMID 7668285, PMID 7599639, PMID 8659549, PMID 9452117, PMID 10564886, PMID 10407784, PMID 10909858, PMID 12638939, PMID 12205125